Renz2021 - Collection of 64 SBML L3V1 genome-scale metabolic models (FBC Version 2) of Staphylococcus aureus (BioModels MODEL2007110001)

Staphylococcus aureus is a high-priority pathogen causing severe infections with high morbidity and mortality worldwide. Many S. aureus strains are methicillin-resistant (MRSA) or even multi-drug resistant. It is one of the most successful and prominent modern pathogens. An effective fight against S. aureus infections requires novel targets for antimicrobial and antistaphylococcal therapies. Recent advances in whole-genome sequencing and high-throughput techniques facilitate the generation of genome-scale metabolic models (GEMs). Among the multiple applications of GEMs is drug-targeting in pathogens. Hence, comprehensive and predictive metabolic reconstructions of S. aureus could facilitate the identification of novel targets for antimicrobial therapies. This review aims at giving an overview of all available GEMs of multiple S. aureus strains. We downloaded all 114 available GEMs of S. aureus for further analysis. The scope of each model was evaluated, including the number of reactions, metabolites, and genes.Furthermore, all models were quality-controlled using Mᴇᴍᴏᴛᴇ, an open-source application with standardized metabolic tests. Growth capabilities and model similarities were examined. This review should lead as a guide for choosing the appropriate GEM for a given research question. With the information about the availability, the format, and the strengths and potentials of each model, one can either choose an existing model or combine several models to create models with even higher predictive values. This facilitates model-driven discoveries of novel antimicrobial targets to fight multi-drug resistant S. aureus strains.
Publication: Curating and Comparing 114 Strain-Specific Genome-Scale Metabolic Models of Staphylococcus aureus | Alina Renz, Andreas Dräger | Preprints , 4/ 2021 , DOI: 10.20944/preprints202104.0244.v1 | 1 Computational Systems Biology of Infections and Antimicrobial-Resistant Pathogens, Institute for Bioinformatics and Medical Informatics (IBMI), University of Tübingen, 72076 Tübingen, Germany 2 Department of Computer Science, University of Tübingen, 72076 Tübingen, Germany 3 Cluster of Excellence ‘Controlling Microbes to Fight Infections,’ University of Tübingen, 72076 Tübingen, Germany 4 German Center for Infection Research (DZIF), Partner site Tübingen, 72076 Tübingen, Germany | Staphylococcus aureus is a high-priority pathogen causing severe infections with high morbidity and mortality worldwide. Many S. aureus strains are methicillin-resistant (MRSA) or even multi-drug resistant. It is one of the most successful and prominent modern pathogens. An effective fight against S. aureus infections requires novel targets for antimicrobial and antistaphylococcal therapies. Recent advances in whole-genome sequencing and high-throughput techniques facilitate the generation of genome-scale metabolic models (GEMs). Among the multiple applications of GEMs is drug-targeting in pathogens. Hence, comprehensive and predictive metabolic reconstructions of S. aureus could facilitate the identification of novel targets for antimicrobial therapies. This review aims at giving an overview of all available GEMs of multiple S. aureus strains. We downloaded all 114 available GEMs of S. aureus for further analysis. The scope of each model was evaluated, including the number of reactions, metabolites, and genes.Furthermore, all models were quality-controlled using Mᴇᴍᴏᴛᴇ, an open-source application with standardized metabolic tests. Growth capabilities and model similarities were examined. This review should lead as a guide for choosing the appropriate GEM for a given research question. With the information about the availability, the format, and the strengths and potentials of each model, one can either choose an existing model or combine several models to create models with even higher predictive values. This facilitates model-driven discoveries of novel antimicrobial targets to fight multi-drug resistant S. aureus strains.

Format: COMBINE archive (0.1)